Pathway figure: Hypoxia and Hypoxia-Inducible Factor Signaling in Muscular Dystrophies: Cause and Consequences
Paper: Hypoxia and Hypoxia-Inducible Factor Signaling in Muscular Dystrophies: Cause and Consequences. Thuy-Hang Nguyen, et al. Int J Mol Sci. 2021 Jul;22(13):7220. PMC8269128, F3
Possible Homo sapiens genes, matched automatically to the figure's text: PAX7, MYF5, MYOG
Possible Mus musculus genes, matched automatically to the figure's text: Pax7, Myf5, Myog

Caption: Myogenic differentiation. SCs are myogenic progenitors and are localized in hypoxic niches near the muscle basal membrane. Following muscle injury, quiescent SCs (PAX7+ and MYF5+/−) are activated and differentiate into myoblasts (PAX7+, MYF5+, and MYOD+). After their proliferation cycle, myoblasts differentiate into myocytes (PAX7−, MYOD+, MYOG+, and MRF4+). Finally, myocytes fuse together to form multinucleated myotubes (MYOG+, MRF4+, and MHC+). The satellite stem cell subpopulation (PAX7+ and MYF5−) can proceed to self-renewal to replenish the SC pool. HIF-1α pathway activation was found critical to maintain SC quiescence []. It was associated to an enhanced myogenic factor activation, an increased number of PAX7+ cells, a more rapid macrophage recruitment after a myotrauma [] and could promote myogenesis by increasing Myod expression through the WNT pathway [].
